Pathway figure: Mechanisms and regulatory pathways of ferroptosis
Paper: Bridging the gap: ferroptosis of immune cells in the tumor microenvironment. Weijing Wang, et al. Front Immunol. 2025;16(NA). PMC12479322, F2
Possible Homo sapiens genes, matched automatically to the figure's text: CDH1, GPX4, ACSL4, DHODH, LPCAT3, MAG, GCH1, VHL, HILPDA

Caption: Mechanisms and regulatory pathways of ferroptosis. Ferroptosis is mainly caused by the peroxidation of PUFAs on specific membrane lipids. ACSL4 and LPCAT3 are crucial enzymes involved in the synthesis of PUFAs for membrane lipids. Hitherto, four regulatory pathways that reverse ferroptosis have been identified: the GPX4-GSH pathway, the FSP1-CoQH2 pathway, the GCH1-BH4 pathway, and the DHODH-CoQH2 pathway. Moreover, some signaling pathways including PI3K-AKT-mTOR pathway, LKB1-AMPK pathway, E-cadherin-Hippo-YAP/TAZ pathway, and VHL-HIF pathway also regulate ferroptosis through metabolic and stress-response mechanisms. PUFAs, Polyunsaturated Fatty Acids; ACSL4, Acyl-CoA Synthetase Long Chain Family Member 4; LPCAT3, Lysophosphatidylcholine Acyltransferase 3; GPX4, Glutathione Peroxidase 4; GSH, Glutathione; FSP1, Ferroptosis Suppressor Protein 1; CoQH2, Ubiquinol; BH4, Tetrahydrobiopterin; DHODH, Dihydroorotate Dehydrogenase; PI3K, Phosphoinositide 3-Kinase; AKT, Protein Kinase B; mTOR, Mechanistic Target of Rapamycin; LKB1, Liver Kinase B1; AMPK, AMP-activated Protein Kinase; E-cadherin, Epithelial Cadherin; Hippo, Hippo Signaling Pathway; YAP, Yes-associated Protein; TAZ, Transcriptional Co-activator with PDZ-binding Motif; VHL, Von Hippel-Lindau Tumor Suppressor Protein; HIF, Hypoxia-Inducible Factor; KEAP1, Kelch-like ECH-associated protein 1; NRF2, Nuclear factor erythroid 2-related factor 2; MafG, Musculoaponeurotic fibrosarcoma G; ARE, Antioxidant Response Element
